Tdh (MGI:MGI:1926231)
GO-CAM causal activity model. Organism: Mus musculus.

Annotated activities:
- Tdh has L-threonine 3-dehydrogenase activity [PMID 21896756]
- Tdh acts causally upstream of or within L-threonine catabolic process [PMID 21896756]
Other statements:
- Tdh (located in mitochondrion) [PMID 18614015]